(4R)-7-Hydroxy-4-isopropenyl-7-methyl-2-oxo-oxepanone
KEGG compound C19079
Also called: (4R)-7-Hydroxy-4-isopropenyl-7-methyloxepan-2-one

[Properties]
  Formula: C10H16O3
  Exact mass: 184.1099
  Mol weight: 184.23

[Reactions]
  (1S,4R)-1-Hydroxy-2-oxolimonene + NADPH + Oxygen + H+ <=> (4R)-7-Hydroxy-4-isopropenyl-7-methyl-2-oxo-oxepanone + NADP+ + H2O (R06400, EC 1.14.13.105)
  (4R)-7-Hydroxy-4-isopropenyl-7-methyl-2-oxo-oxepanone <=> (3R)-3-Isopropenyl-6-oxoheptanoate (R09392, EC 1.14.13.105)

[Pathways]
  Limonene and pinene degradation (map00903)
  Microbial metabolism in diverse environments (map01120)

[Cross-references]
  PubChem: 124489751
